Possible Homo sapiens genes, matched automatically to the figure's text: POMC, AGRP, ARC
Possible Mus musculus genes, matched automatically to the figure's text: Pomc, Agrp, Arc

Caption: Control of Food Intake by the Hypothalamic Leptin-Melanocortin PathwayThe hypothalamus receives and integrates neural, metabolic, and hormonal signals to regulate energy homeostasis. In particular, the adipocyte-derived hormone leptin and the melanocortin pathway have a critical role in the control of food intake.AgRP, Agouti-related protein; Arc, arcuate nucleus; MC4R, melanocortin 4 receptor; POMC, pro-opiomelanocortin; PVN, paraventricular nucleus.
Paper: The Hormonal Control of Food Intake. Anthony P. Coll, et al. Cell. 2007 Apr 20;129(2):251-262. PMC2202913, F1
Pathway figure: Control of Food Intake by the Hypothalamic Leptin-Melanocortin PathwayThe hypothalamus receives and integrates neural, metabolic, and hormonal signals to regulate energy homeostasis
